Pathway figure: Ubiquitination-mediated signaling cascades in canonical and non-canonical NFKB pathways
Paper: Transcriptional Activation of Inflammatory Genes: Mechanistic Insight into Selectivity and Diversity. Afsar U. Ahmed, et al. Biomolecules. 2015 Dec;5(4):3087-3111. PMC4693271, F4
Possible Homo sapiens genes, matched automatically to the figure's text: CD40, TRADD, TRAF3, TRAF2, SHARPIN, TAB3, RELB

Caption: Ubiquitination-mediated signaling cascades in canonical and non-canonical NF-κB pathways. In canonical pathway, binding of TNF-α to TNFR1 triggers recruitment of the adaptor protein TRADD, which stimulates the formation of a complex consisting of TRAF2, RIP1, cIAP1 and cIAP2. Additionally, cIAPs promote K63 linkage-mediated ubiquitination of RIP1, which in turn leads to the recruitment of LUBAC. LUBAC results in stabilization of the complex by further ubiquitination, thereby providing the docking sites of TAB2/TAB3/TAK1 and IKK complexes, as well as their activation. The activation of IKKβ leads to K48-linked polyubiquitination and proteasomal degradation of IκB, thus facilitating liberation of p65/p50. During non-canonical activation (e.g., CD40 ligation), cIAP1/2 are recruited to receptor complexes by TRAF2 where they target TRAF3 for K48-linked ubiquitination and proteasomal destruction, thereby facilitating the release of NIK. The accumulated NIK phosphorylates IKKα, which in turn leads to a partial degradation of p100 to p52, facilitating nuclear translocation of RelB:p52 dimer. Under resting conditions, NIK is consistently targeted by cIAPs for K48-linked ubiquitylation and subsequent degradation.
